Relations of Homo sapiens ELFN2 in Comparative Toxicogenomics Database, through Pathway Commons
Gene-to-gene relations here were derived automatically, often by joining two papers through a shared chemical. They need not mean that one gene acts on the other.

ELFN2 has its expression controlled by NOG [PMID 27188386].
ELFN2 is affected by Aflatoxin B2 alpha [PMID 30157460]; FR900359 [PMID 37730182]; N(alpha)-methyl-L-tryptophan [PMID 31054353]; N-methyl-4-phenylpyridinium [PMID 24810058, 32870474]; S-(1,2-dichlorovinyl)-L-cysteine [PMID 33725128]; aflatoxin B1 [PMID 30157460]; aristolochic acid A [PMID 33212167]; benzo[a]pyrene [PMID 27901495, 30157460]; benzo[e]pyrene [PMID 30157460]; bis(2-ethylhexyl) phthalate [PMID 31163220]; bisphenol A [PMID 31601247]; cadmium dichloride [PMID 26472689]; copper(II) sulfate [PMID 19549813]; dimethylarsinous acid [PMID 23487506]; disodium selenite [PMID 18175754]; dorsomorphin [PMID 27188386]; entinostat [PMID 32870474]; fulvestrant [PMID 31601247]; lead(0) [PMID 28903495]; methapyrilene [PMID 30157460]; phenylmercury acetate [PMID 26272509, 27188386]; propanal [PMID 26079696]; rotenone [PMID 29955902, 32870474]; sodium arsenite [PMID 29301061, 34032870, 37682722]; sulforaphane [PMID 31838189].
ELFN2 is affected by vorinostat [PMID 27188386]; ziram [PMID 32870474].